A KEGG ortholog group

## Functional classification
KEGG Orthology (KO) > Not Included in Pathway or Brite > Unclassified: metabolism > Enzymes with EC numbers
Enzymes > 3. Hydrolases > 3.5  Acting on carbon-nitrogen bonds, other than peptide bonds > 3.5.4  In cyclic amidines > 3.5.4.32  this ortholog

This ortholog is 8-oxoguanine deaminase.
KEGG ortholog K18456
EC: 3.5.4.32

## Genes in model organisms
Pseudomonas aeruginosa PAO1: PA0142

## Cross-references
COG: COG0402

## References
Hall RS et al. The hunt for 8-oxoguanine deaminase. J Am Chem Soc 132:1762-3 (2010) doi:10.1021/ja909817d
